TGFB1 gain-of-function mutation
KEGG variant 7040v2, Homo sapiens
Type: Gain of function
Gene: TGFB1  transforming growth factor beta 1

Variations
- mutations; OmimVar: 190180

Networks
- Integrin signaling (nt06548)

Diseases
- Cystic fibrosis (H00218)
- Camurati-Engelmann disease (H00434)
- Inflammatory bowel disease, immunodeficiency, and encephalopathy (H02669)

References
- Drumm ML et al. Genetic modifiers of lung disease in cystic fibrosis. N Engl J Med 353:1443-53 (2005) doi:10.1056/NEJMoa051469
- Kinoshita A et al. TGFB1 mutations in four new families with Camurati-Engelmann disease: confirmation of independently arising LAP-domain-specific mutations. Am J Med Genet A 127A:104-7 (2004) doi:10.1002/ajmg.a.20671
- Kinoshita A et al. Domain-specific mutations in TGFB1 result in Camurati-Engelmann disease. Nat Genet 26:19-20 (2000) doi:10.1038/79128
